Captopril
Mus musculus, Comparative Toxicogenomics Database, MeSH D002216

Interactions in context:
- Captopril inhibits the reaction [AGT protein results in increased expression of ACE mRNA] (PMID 33007385)
- Captopril inhibits the reaction [AGT protein results in increased expression of ACE protein] (PMID 33007385)
- Captopril inhibits the reaction [Silicon Dioxide results in increased expression of ACE mRNA] (PMID 33007385)
- Captopril inhibits the reaction [Silicon Dioxide results in increased expression of ACE protein] (PMID 33007385)
- Captopril inhibits the reaction [AGT protein results in decreased expression of ACE2 mRNA] (PMID 33007385)
- Captopril inhibits the reaction [AGT protein results in decreased expression of ACE2 protein] (PMID 33007385)
- Captopril inhibits the reaction [Silicon Dioxide results in decreased expression of ACE2 mRNA] (PMID 33007385)
- Captopril inhibits the reaction [Silicon Dioxide results in decreased expression of ACE2 protein] (PMID 33007385)
- Captopril inhibits the reaction [AGT protein results in increased expression of ACTA2 protein] (PMID 33007385)
- Captopril inhibits the reaction [Silicon Dioxide results in increased expression of ACTA2 protein] (PMID 33007385)
- Captopril inhibits the reaction [AGT protein results in decreased abundance of angiotensin I (1-7)] (PMID 33007385)
- Captopril inhibits the reaction [AGT protein results in decreased expression of CDH1 protein] (PMID 33007385)
- Captopril inhibits the reaction [AGT protein results in decreased expression of MAS1 protein] (PMID 33007385)
- Captopril inhibits the reaction [AGT protein results in increased expression of AGT protein] (PMID 33007385)
- Captopril inhibits the reaction [AGT protein results in increased expression of AGTR1 protein] (PMID 33007385)
- Captopril inhibits the reaction [AGT protein results in increased expression of COL3A1 protein] (PMID 33007385)
- Captopril inhibits the reaction [AGT protein results in increased expression of VIM protein] (PMID 33007385)
- Captopril inhibits the reaction [LEPR protein affects the expression of AGT protein] (PMID 28130181)
- Captopril inhibits the reaction [Silicon Dioxide results in decreased expression of AGT protein alternative form] (PMID 33007385)
- Captopril inhibits the reaction [Silicon Dioxide results in increased expression of AGT protein] (PMID 33007385)
- Captopril inhibits the reaction [Silicon Dioxide results in increased expression of AGTR1 protein] (PMID 33007385)
- Captopril inhibits the reaction [LEPR protein affects the expression of AGTR1A mRNA] (PMID 28130181)
- Captopril inhibits the reaction [LEPR protein affects the expression of BDKRB2 protein] (PMID 28130181)
- Captopril promotes the reaction [LEPR protein affects the expression of CALB1 protein] (PMID 28130181)
- Captopril promotes the reaction [LEPR protein affects the expression of CAR2 mRNA] (PMID 28130181)
- Captopril inhibits the reaction [Silicon Dioxide results in decreased expression of CDH1 protein] (PMID 33007385)
- Captopril inhibits the reaction [Silicon Dioxide results in increased expression of COL3A1 protein] (PMID 33007385)
- Captopril inhibits the reaction [LEPR protein affects the expression of PTH protein] (PMID 28130181)
- Captopril inhibits the reaction [LEPR protein affects the expression of VEGFA mRNA] (PMID 28130181)
- Captopril promotes the reaction [LEPR protein affects the expression of MMP9 mRNA] (PMID 28130181)
- Captopril promotes the reaction [LEPR protein affects the expression of RUNX2 mRNA] (PMID 28130181)
- Captopril promotes the reaction [LEPR protein affects the expression of VDR protein] (PMID 28130181)
- LEPR protein affects the susceptibility to Captopril (PMID 28130181)
- Captopril inhibits the reaction [Silicon Dioxide results in decreased expression of MAS1 protein] (PMID 33007385)
- Captopril inhibits the reaction [Silicon Dioxide results in increased expression of VIM protein] (PMID 33007385)

Effects on cell and tissue processes:
- [LEPR protein affects the susceptibility to Captopril] which affects calcium ion homeostasis, in Urine (PMID 28130181)
- Captopril affects the reaction [APLN protein affects cardiac muscle contraction], in Heart (PMID 30634441)
- Captopril inhibits the reaction [AGT protein results in increased cellular metabolic process], in Lung, Epithelial Cells, Cell Line (PMID 33007385)
- Captopril inhibits the reaction [[LEPR protein affects creatinine metabolic process] which results in increased abundance of Creatinine], in Serum (PMID 28130181)
- Captopril inhibits the reaction [AGT protein results in increased epithelial to mesenchymal transition], in Lung, Epithelial Cells, Cell Line (PMID 33007385)
- Captopril inhibits the reaction [Silicon Dioxide results in increased epithelial to mesenchymal transition], in Lung (PMID 33007385)
- Captopril inhibits the reaction [Silicon Dioxide results in increased extracellular matrix assembly], in Lung (PMID 33007385)
- Captopril promotes the reaction [LEPR protein affects osteoclast differentiation], in Cancellous Bone (PMID 28130181)
